Natural chemical metabolites and formulations improve CKD through the mitochondrial pathway
Pharmacological potential of Chinese botanical drugs in managing chronic kidney disease by targeting mitochondrial quality control. Hongyu Liu, et al. Front Pharmacol. 2026 Feb 19;16(NA). PMC12960602, F6

The natural chemical metabolites and formulations improve CKD through the mitochondrial pathway. The natural chemical metabolites and formulation alleviate symptoms of CKD by improving mitochondrial dysfunction through multiple mechanisms. These primarily include promoting biogenesis, enhancing mitochondrial dynamics, exerting antioxidant effects, boosting mitophagy, and counteracting mitochondrial apoptosis. Collectively, these effects promote mitochondrial health, thereby reducing inflammation and tissue damage

Automatic matches of the figure's words to Homo sapiens gene names (unchecked): SIRT3, SIRT1, MFN2, MFN1, BAX, TLR4, MTOR
Automatic matches of the figure's words to Mus musculus gene names (unchecked): Sirt3, Sirt1, Mfn2, Mfn1, Bax, Tlr4, Mtor
